RHEA:79979: a ganglioside Fuc-GA1 (d18:1(4E)) + UDP-alpha-D-galactose = a ganglioside Gal-(Fuc)-GA1 (d18:1(4E)) + UDP + H(+)

Left side:
- a ganglioside Fuc-GA1 (d18:1(4E)) [α-L-Fuc-(1→2)-β-D-Gal-(1→3)-β-D-GalNAc-(1→4)-β-D-Gal-(1→4)-β-D-Glc-(1↔1')-Cer]: CHEBI:61576; formula C51H89N2O27R, charge 0; SMILES *C(=O)N[C@@H](CO[C@@H]1O[C@H](CO)[C@@H](O[C@@H]2O[C@H](CO)[C@H](O[C@@H]3O[C@H](CO)[C@H](O)[C@H](O[C@@H]4O[C@H](CO)[C@H](O)[C@H](O)[C@H]4O[C@@H]4O[C@@H](C)[C@@H](O)[C@@H](O)[C@@H]4O)[C@H]3NC(C)=O)[C@H](O)[C@H]2O)[C@H](O)[C@H]1O)[C@H](O)/C=C/CCCCCCCCCCCCC
- UDP-alpha-D-galactose [UDP-α-D-galactose(2−)]: CHEBI:66914; formula C15H22N2O17P2, charge -2; SMILES O=c1ccn([C@@H]2O[C@H](COP(=O)([O-])OP(=O)([O-])O[C@H]3O[C@H](CO)[C@H](O)[C@H](O)[C@H]3O)[C@@H](O)[C@H]2O)c(=O)[nH]1
Right side:
- a ganglioside Gal-(Fuc)-GA1 (d18:1(4E)) [α-D-galactosyl-(1→3)-[α-L-fucosyl-(1→2)]-β-D-galactosyl-(1→3)-N-acetyl-β-D-galactosaminyl-(1→4)-β-D-galactosyl-(1→4)-β-D-glucosyl-(1↔1')-ceramide(d18:1(4E))]: CHEBI:142142; formula C57H99N2O32R, charge 0; SMILES *C(=O)N[C@@H](CO[C@@H]1O[C@H](CO)[C@@H](O[C@@H]2O[C@H](CO)[C@H](O[C@@H]3O[C@H](CO)[C@H](O)[C@H](O[C@@H]4O[C@H](CO)[C@H](O)[C@H](O[C@H]5O[C@H](CO)[C@H](O)[C@H](O)[C@H]5O)[C@H]4O[C@@H]4O[C@@H](C)[C@@H](O)[C@@H](O)[C@@H]4O)[C@H]3NC(C)=O)[C@H](O)[C@H]2O)[C@H](O)[C@H]1O)[C@H](O)/C=C/CCCCCCCCCCCCC
- UDP [UDP(3−)]: CHEBI:58223; formula C9H11N2O12P2, charge -3; SMILES O=c1ccn([C@@H]2O[C@H](COP(=O)([O-])OP(=O)([O-])[O-])[C@@H](O)[C@H]2O)c(=O)[nH]1
- H(+) [hydron]: CHEBI:15378; formula H, charge 1; SMILES [H+]
Reaction SMILES (left to right): *C(=O)N[C@@H](CO[C@@H]1O[C@H](CO)[C@@H](O[C@@H]2O[C@H](CO)[C@H](O[C@@H]3O[C@H](CO)[C@H](O)[C@H](O[C@@H]4O[C@H](CO)[C@H](O)[C@H](O)[C@H]4O[C@@H]4O[C@@H](C)[C@@H](O)[C@@H](O)[C@@H]4O)[C@H]3NC(C)=O)[C@H](O)[C@H]2O)[C@H](O)[C@H]1O)[C@H](O)/C=C/CCCCCCCCCCCCC.O=C1C=CN([C@@H]2O[C@H](COP(=O)([O-])OP(=O)([O-])O[C@H]3O[C@H](CO)[C@H](O)[C@H](O)[C@H]3O)[C@@H](O)[C@H]2O)C(=O)N1>>*C(=O)N[C@@H](CO[C@@H]1O[C@H](CO)[C@@H](O[C@@H]2O[C@H](CO)[C@H](O[C@@H]3O[C@H](CO)[C@H](O)[C@H](O[C@@H]4O[C@H](CO)[C@H](O)[C@H](O[C@H]5O[C@H](CO)[C@H](O)[C@H](O)[C@H]5O)[C@H]4O[C@@H]4O[C@@H](C)[C@@H](O)[C@@H](O)[C@@H]4O)[C@H]3NC(C)=O)[C@H](O)[C@H]2O)[C@H](O)[C@H]1O)[C@H](O)/C=C/CCCCCCCCCCCCC.O=C1C=CN([C@@H]2O[C@H](COP(=O)([O-])OP(=O)([O-])[O-])[C@@H](O)[C@H]2O)C(=O)N1.[H+]
Status: preliminary, chemically balanced.
Specific form of: a ganglioside Fuc-GA1 + UDP-alpha-D-galactose = a ganglioside Gal-(Fuc)-GA1 + UDP + H(+) (RHEA:79675)
